Gene list: NUMA_AGI-GENE_MOM1_UP
Species: Arabidopsis thaliana
Database: PlantGSEA
Description: AGI genes up-regulated in mom1. (Table S1 PubmedID:20010696)
Collection: Literature

Genes (18):
- AT1G36675 (glycine-rich protein)
- AT2G10975 (uncharacterized protein)
- AT2G11778 (uncharacterized protein)
- AT3G01345 (uncharacterized protein)
- AT3G19680 (hypothetical protein (DUF1005))
- AT3G29639 (uncharacterized protein)
- AT4G04180 (P-loop containing nucleoside triphosphate hydrolases superfamily protein)
- AT4G32480 (sugar phosphate exchanger, putative (DUF506))
- AT5G26270 (uncharacterized protein)
- AT5G52070 (Agenet domain-containing protein)
- BT2 (BTB and TAZ domain protein 2)
- DREB26 (Integrase-type DNA-binding superfamily protein)
- EXO (Phosphate-responsive 1 family protein)
- JAZ7 (jasmonate-zim-domain protein 7)
- MRU1 (mto 1 responding up 1)
- PHI-1 (Phosphate-responsive 1 family protein)
- SDC (ascorbic acid mannose pathway regulator, putative (DUF295))
- SQN (peptidyl-prolyl cis-trans isomerase / cyclophilin-40 (CYP40) / rotamase)
